# Troponin, cardiac muscle

Organism: Homo sapiens

## Subunits
Troponin C, slow skeletal and cardiac muscles (TNNC1, UniProt P63316). Troponin is the central regulatory protein of striated muscle contraction. Tn consists of three components:Tn-I which is the inhibitor of actomyosin ATPase, Tn-T which contains the binding site for tropomyosin and Tn-C. The binding of calcium to Tn-C abolishes the inhibitory action of Tn on actin filaments
Troponin I, cardiac muscle (TNNI3, UniProt P19429). Troponin I is the inhibitory subunit of troponin, the thin filament regulatory complex which confers calcium-sensitivity to striated muscle actomyosin ATPase activity
Troponin T, cardiac muscle (TNNT2, UniProt P45379). Troponin T is the tropomyosin-binding subunit of troponin, the thin filament regulatory complex which confers calcium-sensitivity to striated muscle actomyosin ATPase activity